Organism: Albidiferax ferrireducens (strain ATCC BAA-621 / DSM 15236 / T118) (Rhodoferax ferrireducens)

Sub-pathway: 3-deoxy-D-manno-octulosonate from D-ribulose 5-phosphate
Step 2 of 3: 2-dehydro-3-deoxyphosphooctonate aldolase, gene kdsA (Rfer_2649), UniProt Q21V38, EC 2.5.1.55
  D-arabinose 5-phosphate + phosphoenolpyruvate + H2O = 3-deoxy-alpha-D-manno-2-octulosonate-8-phosphate + phosphate [RHEA:14053]
  Location: Cytoplasm
  Evidence for the pathway: by sequence model

Pathway: 3-deoxy-D-manno-octulosonate biosynthesis (carbohydrate biosynthesis) in Albidiferax ferrireducens (strain ATCC BAA-621 / DSM 15236 / T118) (Rhodoferax ferrireducens).
